# SLC5A8
Type: protein
Organism: Homo sapiens
Identifier: Q8N695
Protein name: Sodium-coupled monocarboxylate transporter 1

Curated causal relations that act on it:
1. CEBPB (CCAAT/enhancer-binding protein beta) increases the expression of SLC5A8 by transcriptional regulation.
  Evidence (PMID 20082847; Homo sapiens): Luciferase reporter assays of deletion mutants of SLC5A8 promoter demonstrated that a 295-bp region is essential for the basal promoter activity of the SLC5A8 gene. Further analysis indicated that the CCAAT boxes and GC boxes were involved in positive regulation of SLC5A8 promoter. Overexpression of two transcription factors, CCAAT/enhancer binding protein beta (C/EBPbeta) and specific transcription factor 1 (Sp1), upregulated the activities of the human SLC5A8 promoter and protein expression, suggesting that both C/EBPbeta and Sp1 transcription factors might have functions in SLC5A8 transcription.
2. SP1 (Transcription factor Sp1) increases the expression of SLC5A8 by transcriptional regulation.
  Evidence (PMID 20082847; Homo sapiens): Luciferase reporter assays of deletion mutants of SLC5A8 promoter demonstrated that a 295-bp region is essential for the basal promoter activity of the SLC5A8 gene. Further analysis indicated that the CCAAT boxes and GC boxes were involved in positive regulation of SLC5A8 promoter. Overexpression of two transcription factors, CCAAT/enhancer binding protein beta (C/EBPbeta) and specific transcription factor 1 (Sp1), upregulated the activities of the human SLC5A8 promoter and protein expression, suggesting that both C/EBPbeta and Sp1 transcription factors might have functions in SLC5A8 transcription.